4 reactions in ModelSEED biochemistry, ordered through shared intermediates.

1. unnamed reaction (rxn48048): 2 O2 + 2 Reduced flavin + Fumitremorgin C <=> 2 H2O + 2 H+ + 2 Flavin + 12alpha,13alpha-Dihydroxyfumitremorgin C. EC 1.14.14.119
2. dimethylallyl-diphosphate:12alpha,13alpha-dihydroxyfumitremorgin C dimethylallyl-N-1-transferase (rxn40251): DMAPP + 12alpha,13alpha-Dihydroxyfumitremorgin C <=> PPi + Fumitremorgin B. EC 2.5.1.110
3. unnamed reaction (rxn48119): 2 O2 + 2-Oxoglutarate + Donor-H2 + Fumitremorgin B <=> H2O + CO2 + Succinate + Verruculogen + Acceptor. EC 1.14.11.38
4. dimethylallyl-diphosphate:verruculogen dimethylallyl-O-transferase (rxn40169): DMAPP + Verruculogen => PPi + Fumitremorgin A. EC 2.5.1.107

These steps belong to the MetaCyc pathway fumitremorgin A biosynthesis.
Classes: Alkaloid Biosynthesis; Nitrogen-Containing Secondary Compound Biosynthesis; Secondary Metabolite Biosynthesis
Contained in: superpathway of fumitremorgin biosynthesis